dermatan sulfate biosynthesis

Organisms with evidence: Homo sapiens
Source: MetaCyc
The source copy stores no step order; order and directions below are inferred from shared metabolites.

Reaction steps:
1. chondroitin-[core protein] => a [dermatan] containing α-L-iduronate (EC 5.1.3.19; CHONDROITIN-GLUCURONATE-5-EPIMERASE-RXN)
   enzyme: chondroitin-glucuronate 5-epimerase [Homo sapiens], encoded by DSE (Q9UL01)
2. a [dermatan] containing α-L-iduronate + 3'-phosphoadenylyl-sulfate => [dermatan sulfate] containing 4-O-sulfo-N-acetyl-D-galactosamine + adenosine 3',5'-bisphosphate + H+ (EC 2.8.2.35; RXN-11555)
   enzyme: dermatan 4-sulfotransferase [Homo sapiens], encoded by CHST14 (UNQ1925/PRO4400)
3. [dermatan sulfate] containing 4-O-sulfo-N-acetyl-D-galactosamine + 3'-phosphoadenylyl-sulfate => dermatan sulfate + adenosine 3',5'-bisphosphate + H+ (EC 2.8.2.-; RXN-22503)
   no enzyme is linked to this step in the database
4. a [dermatan] containing α-L-iduronate + 3'-phosphoadenylyl-sulfate => [dermatan-sulfate] containing 2-O-sulfo-α-L-iduronate + adenosine 3',5'-bisphosphate + H+ (EC 2.8.2.-; RXN-11561)
   enzyme: [dermatan sulfate]-L-iduronyl 2-Osulfotransferase [Homo sapiens], encoded by UST (Q9Y2C2)
   follows step 1
5. [dermatan-sulfate] containing 2-O-sulfo-α-L-iduronate + 3'-phosphoadenylyl-sulfate => dermatan sulfate + adenosine 3',5'-bisphosphate + H+ (EC 2.8.2.35; RXN-22504)
   no enzyme is linked to this step in the database
6. dermatan sulfate + 3'-phosphoadenylyl-sulfate => [dermatan sulfate] containing 4,6-di-O-sulfo-N-acetyl-D-galactosamine + adenosine 3',5'-bisphosphate + H+ (EC 2.8.2.33; RXN-7953)
   enzyme: [dermatan]-N-acetylgalactosamine 4-sulfate 6-O-sulfotransferase [Homo sapiens], encoded by CHST15 (Q7LFX5)
   follows step 3

Genes (4): DSE, CHST14, UST, CHST15

Identifier: PWY-6568
Pathway class: Glycosaminoglycan Biosynthesis
Part of: superpathway of dermatan sulfate biosynthesis
Expected taxonomic range: Metazoa
